Target: SLC12A7
Organism: Homo sapiens
Identifier: Q9Y666
Protein name: Solute carrier family 12 member 7

Regulation collected from pathway and interaction resources:
1. WNK3 (Serine/threonine-protein kinase WNK3) inhibits SLC12A7 [SIGNOR; PMID 21613606]
2. Signalling regulators without a cited paper, each acts on SLC12A7: STK39 [PhosphoSite, iPTMnet]
3. Phosphorylation at Thr973 by STK39 [PhosphoSite]
4. Phosphorylation at Thr980 by STK39 [PhosphoSite]

Intercellular roles and location: cell surface, extracellular, intracellular, plasma membrane, plasma membrane transmembrane, receptor, transmembrane, transporter
NetPath pathways: Epidermal growth factor receptor (EGFR)